Acebutolol
KEGG drug group DG00314

Class
- Cardiovascular agent
- DG01466  Adrenergic receptor antagonist
- DG01464  beta-Adrenergic receptor antagonist (Beta blocker)
- DG01461  beta1-Adrenergic receptor antagonist
- DG01653  Antiarrhythmics
- DG01806  Class II antiarrhythmic agent

Members
- D02338  Acebutolol (USAN/INN)
- D00597  Acebutolol hydrochloride (JP19/USP)  <US>

Comment
- ATC code: C07AB04
